CDK13: innate immunity interactions
Curated in InnateDB. Organism: Homo sapiens.

CDK13 physically associates with CCNK (physical association). anti tag coimmunoprecipitation, epithelial cell, embryonic kidney cell line, PMID 22988298